Unassigned in Escherichia coli CFT073
Subsystem of ic_1306, a genome-scale metabolic model of Escherichia coli CFT073. It holds 27 reactions and 33 genes.

reaction | equation | compartment | EC | gene rule | PMID
ACONIs: Aconitate isomerase (spontaneous) | Trans-Aconitate <-> Cis-Aconitate | cytosol | 5.3.3.7 | none (spontaneous) | -
ACONMT: Trans-aconitate methyltransferase | Trans-Aconitate + S-Adenosyl-L-methionine -> E-3-carboxy-2-pentenedioate 6-methyl ester + S-Adenosyl-L-homocysteine | cytosol | 2.1.1.144 | C_RS09125 | -
ALPATE160pp: Apolipoprotein N-acyltransferase (phosphatidylethanolamine, periplasm) | Applipoprotein + Phosphatidylethanolamine (dihexadecanoyl, n-C16:0) -> 2-Acyl-sn-glycero-3-phosphoethanolamine (n-C16:0) + Lipoprotein | periplasm | - | C_RS03450 and C_RS09790 | -
ALPATG160pp: Apolipoprotein N-acyltransferase (phosphatidylglycerol, periplasm) | Applipoprotein + Phosphatidylglycerol (dihexadecanoyl, n-C16:0) -> 2-Acyl-sn-glycero-3-phosphoglycerol (n-C16:0) + Lipoprotein | periplasm | - | C_RS03450 and C_RS09790 | -
CAT: Catalase | 2 Hydrogen peroxide -> 2 H2O + O2 | cytosol | 1.11.1.21, 1.11.1.6 | C_RS10070 or C_RS23160 | - Closed in the default model.
CBMKr: Carbamate kinase | ATP + CO2 + Ammonium <-> ADP + Carbamoyl phosphate + 2 H+ | cytosol | 2.7.2.2 | C_RS02935 or C_RS02065 or C_RS16395 | -
CYANST: Cyanide sulfurtransferase | Hydrogen cyanide + Thiosulfate -> H+ + Sulfite + Thiocyanate | cytosol | 2.8.1.1 | C_RS19890 | -
DSBCGT: DsbC:glutathione thiotransferase | Protein disulfide isomerase II (oxidized) + 2 Reduced glutathione -> Protein disulfide isomerase II (reduced) + Oxidized glutathione | periplasm | - | C_RS16500 | -
DSBDR: DsbD reductase | Fused thiol:disulfide interchange protein (oxidized) + Reduced thioredoxin -> Fused thiol:disulfide interchange protein (reduced) + Oxidized thioredoxin | cytosol | - | (C_RS24660 and C_RS14755) or (C_RS24660 and C_RS22185) | -
DSBAO1: DsbA protein reoxidation reaction (aerobic) | Periplasmic protein disulfide isomerase I (reduced) [periplasm] + Ubiquinone-8 [cytosol] -> Periplasmic protein disulfide isomerase I (oxidized) [periplasm] + Ubiquinol-8 [cytosol] | several | - | C_RS22710 and C_RS07640 | -
DSBAO2: DsbA protein reoxidation reaction (anaerobic) | Periplasmic protein disulfide isomerase I (reduced) [periplasm] + Menaquinone 8 [cytosol] -> Periplasmic protein disulfide isomerase I (oxidized) [periplasm] + Menaquinol 8 [cytosol] | several | - | C_RS22710 and C_RS07640 | -
DSBGGT: DsbG:glutathione thiotransferase | Periplasmic disulfide isomerase/thiol-disulphide oxidase (oxidized) + 2 Reduced glutathione -> Periplasmic disulfide isomerase/thiol-disulphide oxidase (reduced) + Oxidized glutathione | periplasm | - | C_RS03230 | -
CHOLD: Choline dehydrogenase | Choline + NAD+ -> Betaine aldehyde + H+ + NADH | cytosol | 1.1.1.1 | C_RS02000 | -
BETALDHx: Betaine-aldehyde dehydrogenase | Betaine aldehyde + H2O + NAD+ -> Glycine betaine + 2 H+ + NADH | cytosol | 1.2.1.8 | C_RS02005 | -
BETALDHy: Betaine-aldehyde dehydrogenase | Betaine aldehyde + H2O + NADP+ -> Glycine betaine + 2 H+ + NADPH | cytosol | 1.2.1.8 | C_RS02005 | -
FLDR2: Flavodoxin reductase (NADPH) | 2 Flavodoxin semi oxidized + NADPH -> 2 Flavodoxin reduced + H+ + NADP+ | cytosol | - | (C_RS03625 and C_RS23045) or (C_RS16510 and C_RS23045) | -
GRXR: Glutaredoxin reductase | Glutaredoxin (oxidized) + 2 Reduced glutathione -> Glutaredoxin (reduced) + Oxidized glutathione | cytosol | 1.8.4.2 | C_RS06250 or C_RS20935 or C_RS09670 or C_RS04640 | -
GTHPi_copy1: Glutathione peridoxase | 2 Reduced glutathione + Hydrogen peroxide -> Oxidized glutathione + 2 H2O | cytosol | 1.11.1.9 | C_RS09965 | -
HCO3E: HCO3 equilibration reaction | CO2 + H2O <-> H+ + Bicarbonate | cytosol | 4.2.1.1 | C_RS00730 | -
OXAMTC: Oxamate transcarbamoylase | Oxalureate + Phosphate -> Carbamoyl phosphate + Oxamate | cytosol | 2.1.3.5 | - | -
PPTHpp: Phosphonate hydrogenase (periplasm) | H2O + Phosphonate -> Hydrogen + Phosphate | periplasm | - | C_RS02265 | -
SELNPS: Selenophosphate synthase | ATP + H2O + Selenide -> AMP + Phosphate + Selenophosphate | cytosol | 2.7.9.3 | C_RS10245 | -
THIORDXi: Hydrogen peroxide reductase (thioredoxin) | Hydrogen peroxide + Reduced thioredoxin -> 2 H2O + Oxidized thioredoxin | cytosol | 1.11.1.15, 1.11.1.16 | (C_RS14295 and C_RS22185) or (C_RS14295 and C_RS14755) or C_RS09965 | -
SPODM: Superoxide dismutase | 2 H+ + 2 Superoxide anion -> Hydrogen peroxide + O2 | cytosol | 1.15.1.1 | C_RS22965 or C_RS09680 | - Closed in the default model.
SPODMpp: Superoxide dismutase | 2 H+ + 2 Superoxide anion -> Hydrogen peroxide + O2 | periplasm | 1.15.1.1 | C_RS09630 | - Closed in the default model.
URIC: Uricase | 2 H2O + O2 + Urate -> Allantoin + CO2 + Hydrogen peroxide | cytosol | 1.7.3.3 | - | -
FLDR: Flavodoxin reductase (NADPH) | Flavodoxin (oxidized) - obsolete + H+ + NADPH -> Flavodoxin (reduced) - obsolete + NADP+ | cytosol | 1.19.1.1 | (C_RS03625 and C_RS23045) or (C_RS16510 and C_RS23045) | -